Organism: Shigella boydii serotype 4 (strain Sb227)

Sub-pathway: protoheme from protoporphyrin-IX
Step 1 of 1: Ferrochelatase, gene hemH (SBO_0375), UniProt Q325C1, EC 4.98.1.1
  heme b + 2 H(+) = protoporphyrin IX + Fe(2+) [RHEA:22584]
  Location: Cytoplasm
  Function: Catalyzes the ferrous insertion into protoporphyrin IX.
  Evidence for the pathway: by sequence model

Pathway: protoheme biosynthesis (porphyrin-containing compound metabolism) in Shigella boydii serotype 4 (strain Sb227).
